# MAPK9 (mitogen-activated protein kinase 9)

Organism: Mus musculus
Source: Phospho.ELM

Substrates and sites (2):
- Bcl2l11 (BCL2 like 11): S55 DGEGDRCPHGSPQGPLAPPAS; S65 SPQGPLAPPASPGPFATRSPL; S73 PASPGPFATRSPLFIFVRRSS; PMID 12818176
- Ets2 (Ets proto-oncogene 2, transcription factor): T72 DSASCELPLLTPCSKAVMSQA; PMID 11027273
